piperidine
Azumapecten farreri, Comparative Toxicogenomics Database, MeSH C032727

Effects on cell and tissue processes:
- [sodium arsenate affects heterocycle metabolic process] which results in decreased abundance of piperidine, in Gills (PMID 36459772)
